Organism: Homo sapiens
Modification: ubiquitination

Substrates and sites (the sources may list a subunit or partner of the modifying enzyme):
PCNA: Lys164 [SIGNOR; PMID 12226657, 19706603]

Enzyme: UBE2A
Protein name: Ubiquitin-conjugating enzyme E2 A